Proposed mechanism of mechanical stretch-induced VSMC hypertrophy demonstrates that the RhoA/ROCK pathway activation, calcineurin activation, NFAT nuclear translocation, and leptin synthesis are involved in this process
Calcineurin/NFAT Activation-Dependence of Leptin Synthesis and Vascular Growth in Response to Mechanical Stretch. Nadia Soudani, et al. Front Physiol. 2016;7:433. PMC5040753, F7

The proposed mechanism of mechanical stretch-induced VSMC hypertrophy demonstrates that the RhoA/ROCK pathway activation, calcineurin activation, NFAT nuclear translocation, and leptin synthesis are involved in this process.

Automatic matches of the figure's words to Homo sapiens gene names (unchecked): RHOA, RHO, C3
Automatic matches of the figure's words to Mus musculus gene names (unchecked): Rhoa, Rho, C3
